compound 21 [PMID: 23981033]
Type: synthetic organic

Targets:
Acetyl-CoA carboxylase 1 [ACACA] (inhibitor, inhibition, selective; pIC50 8.0; human; PMID 23981033)
Acetyl-CoA carboxylase 2 [ACACB] (inhibitor, inhibition, selective; pIC50 8.4; human; PMID 23981033)